# Bacitracin and fradiomycin sulfate
KEGG drug D04755
Also called: Baramycin (TN)

Properties:
* Component: Bacitracin, Fradiomycin sulfate

Efficacy:
* Antibacterial

Classification:
* Therapeutic category of drugs in Japan > 2  Agents affecting individual organs > 26  Epidermides > 263  Suppurative dermatosis agents > 2639  Others
* Antimicrobials > Antibacterials > Protein biosynthesis inhibitor > Aminoglycoside

Comment:
* Therapeutic category: 2639
* Product: D04755<JP>

Cross-references:
* PubChem: 17398156
* » Japanese version   » Back
